Curated chemical-gene interactions, Comparative Toxicogenomics Database
Organism: Arion lusitanicus

Effects on cell and tissue processes:
- the compound results in increased positive regulation of mucus secretion, in Body Regions (PMID 21132841)

Compound: azelastine (MeSH C020976)
